A KEGG ortholog group

The ortholog described above: type IV secretion system protein PtlH
KEGG ortholog K12083
Symbol: ptlH
EC: 7.4.2.8
